Mathematical simulations of ligand-gated and cell-type specific effects on the action potential of human atrium (CellML model, repository biosimulations/biosimulations-physiome)

Publication: PMID 19186188

This CellML model is known to run in PCEnv and COR to recreate the published results. The units have been checked and are consistent. The units were amended on June 29th 2020 to change Cm from 50 nA to 50 pA (as in the publication) - but without modifying the mathematics.
ABSTRACT: In the mammalian heart, myocytes and fibroblasts can communicate via gap junction, or connexin-mediated current flow. Some of the effects of this electrotonic coupling on the action potential waveform of the human ventricular myocyte have been analyzed in detail. The present study employs a recently developed mathematical model of the human atrial myocyte to investigate the consequences of this heterogeneous cell-cell interaction on the action potential of the human atrium. Two independent physiological processes which alter the physiology of the human atrium have been studied. i) The effects of the autonomic transmitter acetylcholine on the atrial action potential have been investigated by inclusion of a time-independent, acetylcholine-activated K+ current in this mathematical model of the atrial myocyte. ii) A non-selective cation current which is activated by natriuretic peptides has been incorporated into a previously published mathematical model of the cardiac fibroblast. These results identify subtle effects of acetylcholine, which arise from the nonlinear interactions between ionic currents in the human atrial myocyte. They also illustrate marked alterations in the action potential waveform arising from fibroblast-myocyte source-sink principles when the natriuretic peptide-mediated cation conductance is activated. Additional calculations also illustrate the effects of simultaneous activation of both of these cell-type specific conductances within the atrial myocardium. This study provides a basis for beginning to assess the utility of mathematical modeling in understanding detailed cell-cell interactions within the complex paracrine environment of the human atrial myocardium.
The complete original paper reference is cited below:
Mathematical simulations of ligand-gated and cell-type specific effects on the action potential of human atrium, Mary M. Maleckara, Joseph L. Greensteina, Natalia A. Trayanova and Wayne R. Giles, 2009, Progress in Biophysics and Molecular Biology PubMed ID: 19186188

Component ACh_dependent_K_current
  values: ACh = 1e-24 mM
  i_KACh = 10 / (1 + 9.13652 / (ACh * 1)^0.477811) * (0.0517 + 0.4516 / (1 + exp((V + 59.53) / 17.18))) * (V - E_K) * Cm
Component Ca_handling_by_the_SR
  values: Ca_rel = 0.632613 mM, Ca_up = 0.649195 mM, F1 = 0.470055, F2 = 0.002814, I_up_max = 2800 pA, O_Calse = 0.431547, Vol_rel = 4.41e-05 nL, Vol_up = 0.0003969 nL, alpha_rel = 200000 m3 A per mol times 1e minus 12, k_cyca = 0.0003 mM, k_rel_d = 0.003 mM, k_rel_i = 0.0003 mM, k_srca = 0.5 mM, k_xcs = 0.4, r_recov = 0.815 hertz, tau_tr = 0.01 second
  d(Ca_rel)/dtime = (i_tr - i_rel) / (2 * Vol_rel * F) - 31 * J_O_Calse
  d(Ca_up)/dtime = (i_up - i_tr) / (2 * Vol_up * F)
  d(F1)/dtime = r_recov * (1 - F1 - F2) - r_act * F1
  d(F2)/dtime = r_act * F1 - r_inact * F2
  J_O_Calse = 480 * Ca_rel * (1 - O_Calse) - 400 * O_Calse
  d(O_Calse)/dtime = J_O_Calse
  i_rel = alpha_rel * i_rel_factor * (Ca_rel - Ca_i)
  i_rel_f2 = F2 / (F2 + 0.25)
  i_rel_factor = i_rel_f2 * i_rel_f2
  i_tr = (Ca_up - Ca_rel) * 2 * Vol_rel * F / tau_tr
  i_up = I_up_max * (Ca_i / k_cyca - k_xcs * k_xcs * Ca_up / k_srca) / ((Ca_i + k_cyca) / k_cyca + k_xcs * (Ca_up + k_srca) / k_srca)
  r_Ca_d_factor = r_Ca_d_term * r_Ca_d_term * r_Ca_d_term * r_Ca_d_term
  r_Ca_d_term = Ca_d / (Ca_d + k_rel_d)
  r_Ca_i_factor = r_Ca_i_term * r_Ca_i_term * r_Ca_i_term * r_Ca_i_term
  r_Ca_i_term = Ca_i / (Ca_i + k_rel_i)
  r_act = 203.8 * (r_Ca_i_factor + r_Ca_d_factor)
  r_inact = 33.96 + 339.6 * r_Ca_i_factor
Component Ca_independent_transient_outward_K_current
  values: g_t = 8.25 nS
  E_K = R * T / F * ln(K_c / K_i)
  i_t = g_t * r * s * (V - E_K)
Component Ca_independent_transient_outward_K_current_r_gate
  values: r = 0.001089
  d(r)/dtime = (r_infinity - r) / tau_r
  r_infinity = 1 / (1 + exp((V - 1) / (-11)))
  tau_r = 0.0035 * exp((-V) * V / 30 / 30) + 0.0015
Component Ca_independent_transient_outward_K_current_s_gate
  values: s = 0.948597
  d(s)/dtime = (s_infinity - s) / tau_s
  s_factor = (V + 52.45) / 15.8827
  s_infinity = 1 / (1 + exp((V + 40.5) / 11.5))
  tau_s = 0.025635 * exp((-s_factor) * s_factor) + 0.01414
Component L_type_Ca_channel
  values: E_Ca_app = 60 mV, g_Ca_L = 6.75 nS, k_Ca = 0.025 mM
  f_Ca = Ca_d / (Ca_d + k_Ca)
  i_Ca_L = g_Ca_L * d_L * (f_Ca * f_L1 + (1 - f_Ca) * f_L2) * (V - E_Ca_app)
Component L_type_Ca_channel_d_L_gate
  values: d_L = 1.4e-05
  d(d_L)/dtime = (d_L_infinity - d_L) / tau_d_L
  d_L_factor = (V + 35) / 30
  d_L_infinity = 1 / (1 + exp((V + 9) / (-5.8)))
  tau_d_L = 0.0027 * exp((-d_L_factor) * d_L_factor) + 0.002
Component L_type_Ca_channel_f_L1_gate
  values: f_L1 = 0.998597
  d(f_L1)/dtime = (f_L_infinity - f_L1) / tau_f_L1
  f_L_factor = V + 40
  f_L_infinity = 1 / (1 + exp((V + 27.4) / 7.1))
  tau_f_L1 = 0.161 * exp((-f_L_factor) * f_L_factor / 14.4 / 14.4) + 0.01
Component L_type_Ca_channel_f_L2_gate
  values: f_L2 = 0.998586
  d(f_L2)/dtime = (f_L_infinity - f_L2) / tau_f_L2
  tau_f_L2 = 1.3323 * exp((-f_L_factor) * f_L_factor / 14.2 / 14.2) + 0.0626
Component Na_Ca_ion_exchanger_current
  values: K_NaCa = 0.0374842 m12 A per mol4 times 1e minus 12, d_NaCa = 0.0003 m12 per mol4, gamma_Na = 0.45
  i_NaCa = K_NaCa * (Na_i * Na_i * Na_i * Ca_c * exp(F * V * gamma_Na / (R * T)) - Na_c * Na_c * Na_c * Ca_i * exp((gamma_Na - 1) * V * F / (R * T))) / (1 + d_NaCa * (Na_c * Na_c * Na_c * Ca_i + Na_i * Na_i * Na_i * Ca_c))
Component background_currents
  values: g_B_Ca = 0.078681 nS, g_B_Na = 0.060599 nS
  E_Ca = R * T / (2 * F) * ln(Ca_c / Ca_i)
  i_B_Ca = g_B_Ca * (V - E_Ca)
  i_B_Na = g_B_Na * (V - E_Na)
Component cleft_space_ion_concentrations
  values: Ca_b = 1.8 mM, Ca_c = 1.81577 mM, K_b = 5.4 mM, K_c = 5.56022 mM, Na_b = 130 mM, Na_c = 130.022 mM, Vol_c = 0.000800224 nL, tau_Ca = 24.7 second, tau_K = 10 second, tau_Na = 14.3 second
  d(Ca_c)/dtime = (Ca_b - Ca_c) / tau_Ca + (i_Ca_L + i_B_Ca + i_CaP - 2 * i_NaCa) / (2 * Vol_c * F)
  d(K_c)/dtime = (K_b - K_c) / tau_K + (i_t + i_Kur + i_K1 + i_Ks + i_Kr - 2 * i_NaK) / (Vol_c * F)
  d(Na_c)/dtime = (Na_b - Na_c) / tau_Na + (i_Na + i_B_Na + 3 * i_NaCa + 3 * i_NaK + phi_Na_en) / (Vol_c * F)
Component delayed_rectifier_K_currents
  values: g_Kr = 0.5 nS, g_Ks = 1 nS
  i_Kr = g_Kr * pa * pip * (V - E_K)
  i_Ks = g_Ks * n * (V - E_K)
Component delayed_rectifier_K_currents_n_gate
  values: n = 0.004374
  d(n)/dtime = (n_infinity - n) / tau_n
  n_factor = (V - 20) / 20
  n_infinity = 1 / (1 + exp((V - 19.9) / (-12.7)))
  tau_n = 0.7 + 0.4 * exp((-n_factor) * n_factor)
Component delayed_rectifier_K_currents_pa_gate
  values: pa = 5.3e-05
  p_a_infinity = 1 / (1 + exp((V + 15) / (-6)))
  d(pa)/dtime = (p_a_infinity - pa) / tau_pa
  pa_factor = (V + 20.1376) / 22.1996
  tau_pa = 0.03118 + 0.21718 * exp((-pa_factor) * pa_factor)
Component delayed_rectifier_K_currents_pi_gate
  pip = 1 / (1 + exp((V + 55) / 24))
Component intracellular_Ca_buffering
  values: Mg_i = 2.5 mM, O = 1.38222, O_C = 0.026766, O_TC = 0.012922, O_TMgC = 0.190369, O_TMgMg = 0.714463
  J_O = 0.08 * J_O_TC + 0.16 * J_O_TMgC + 0.045 * J_O_C
  J_O_C = 200000 * Ca_i * (1 - O_C) - 476 * O_C
  J_O_TC = 78400 * Ca_i * (1 - O_TC) - 392 * O_TC
  J_O_TMgC = 200000 * Ca_i * (1 - O_TMgC - O_TMgMg) - 6.6 * O_TMgC
  J_O_TMgMg = 2000 * Mg_i * (1 - O_TMgC - O_TMgMg) - 666 * O_TMgMg
  d(O)/dtime = J_O
  d(O_C)/dtime = J_O_C
  d(O_TC)/dtime = J_O_TC
  d(O_TMgC)/dtime = J_O_TMgC
  d(O_TMgMg)/dtime = J_O_TMgMg
Component intracellular_ion_concentrations
  values: Ca_d = 7.1e-05 mM, Ca_i = 6.5e-05 mM, K_i = 129.486 mM, Na_i = 8.51677 mM, Vol_d = 0.00011768 nL, Vol_i = 0.005884 nL, phi_Na_en = 0 pA, tau_di = 0.01 second
  d(Ca_d)/dtime = (-(i_Ca_L + i_di)) / (2 * Vol_d * F)
  d(Ca_i)/dtime = (-(i_B_Ca + i_CaP + i_up - (i_di + i_rel + 2 * i_NaCa))) / (2 * Vol_i * F) - 1 * J_O
  d(K_i)/dtime = (-(i_t + i_Kur + i_K1 + i_Ks + i_Kr - 2 * i_NaK + i_Stim * Cm)) / (Vol_i * F)
  d(Na_i)/dtime = (-(i_Na + i_B_Na + 3 * i_NaCa + 3 * i_NaK + phi_Na_en)) / (Vol_i * F)
  i_di = (Ca_d - Ca_i) * 2 * Vol_d * F / tau_di
Component inward_rectifier
  values: g_K1 = 3.1 nS
  i_K1 = g_K1 * (K_c / 1)^0.4457 * (V - E_K) / (1 + exp(1.5 * (V - E_K + 3.6) * F / (R * T)))
Component membrane
  values: Cm = 50 pF, F = 96487 C per mol, R = 8314 mJ per mol per K, T = 306.15 kelvin, V = -74.032 mV, duration = 0.006 second, offset = 0 second, period = 1 second, stim_period = 1 second
  I = (i_Na + i_Ca_L + i_t + i_Kur + i_K1 + i_Kr + i_Ks + i_B_Na + i_B_Ca + i_NaK + i_CaP + i_NaCa + i_KACh) / Cm + i_Stim
  Q_tot = 0.05 * V
  d(V)/dtime = (-I) * 1000
  i_Stim = {1 if time - offset - period * floor((time - offset) / period) < duration; otherwise 0} * stim_amplitude
  past = floor(time / stim_period) * stim_period
  stim_amplitude = -15
Component sarcolemmal_calcium_pump_current
  values: i_CaP_max = 4 pA, k_CaP = 0.0002 mM
  i_CaP = i_CaP_max * Ca_i / (Ca_i + k_CaP)
Component sodium_current
  values: P_Na = 0.0018 m3 per s times 1e minus 12
  E_Na = R * T / F * ln(Na_c / Na_i)
  i_Na = P_Na * m * m * m * (0.9 * h1 + 0.1 * h2) * Na_c * V * F * F / (R * T) * (exp((V - E_Na) * F / (R * T)) - 1) / (exp(V * F / (R * T)) - 1)
Component sodium_current_h1_gate
  values: h1 = 0.877202
  d(h1)/dtime = (h_infinity - h1) / tau_h1
  h_factor = 1 / (1 + exp((V + 35.1) / 3.2))
  h_infinity = 1 / (1 + exp((V + 63.6) / 5.3))
  tau_h1 = 0.03 * h_factor + 0.0003
Component sodium_current_h2_gate
  values: h2 = 0.873881
  d(h2)/dtime = (h_infinity - h2) / tau_h2
  tau_h2 = 0.12 * h_factor + 0.003
Component sodium_current_m_gate
  values: m = 0.003289
  d(m)/dtime = (m_infinity - m) / tau_m
  m_factor = (V + 25.57) / 28.8
  m_infinity = 1 / (1 + exp((V + 27.12) / (-8.21)))
  tau_m = 4.2e-05 * exp((-m_factor) * m_factor) + 2.4e-05
Component sodium_potassium_pump
  values: K_NaK_K = 1 mM, i_NaK_max = 68.55 pA, pow_K_NaK_Na_15 = 36.4829
  i_NaK = i_NaK_max * K_c / (K_c + K_NaK_K) * pow_Na_i_15 / (pow_Na_i_15 + pow_K_NaK_Na_15) * (V + 150) / (V + 200)
  pow_Na_i_15 = (Na_i * 1)^1.5
Component ultra_rapid_K_current
  values: g_kur = 2.25 nS
  i_Kur = g_kur * a_ur * i_ur * (V - E_K)
Component ultra_rapid_K_current_aur_gate
  values: a_ur = 0.000367
  d(a_ur)/dtime = (a_ur_infinity - a_ur) / tau_a_ur
  a_ur_infinity = 1 / (1 + exp((-(V + 6)) / 8.6))
  tau_a_ur = 0.009 / (1 + exp((V + 5) / 12)) + 0.0005
Component ultra_rapid_K_current_iur_gate
  values: i_ur = 0.96729
  d(i_ur)/dtime = (i_ur_infinity - i_ur) / tau_i_ur
  i_ur_infinity = 1 / (1 + exp((V + 7.5) / 10))
  tau_i_ur = 0.59 / (1 + exp((V + 60) / 10)) + 3.05